MNXR161852: Phospholipid: diacylglycerol acyltransferase (18:1(9Z)/16:0/16:0)

Reaction: 1-14:0-2-lysophosphatidylcholine (MNXM1091648) + Triacylglycerol (18:1(9Z)/16:0/16:0) (MNXM1094214) = Phosphatidylcholine(14:0/16:0) (MNXM1093703) + 1,2-Diacyl-sn-glycerol (1-(9Z)-octadecenoyl,2-hexadecanoyl, 18:1(9Z)/16:0) (MNXM146745)
Not balanced or not checked.

The same reaction in each source database:
- BiGG PLDAGAT_OLE_PALM_PALM_PC_1_c (Phospholipid: diacylglycerol acyltransferase (18:1(9Z)/16:0/16:0)): 1-14:0-2-lysophosphatidylcholine + Triacylglycerol (18:1(9Z)/16:0/16:0) = 1,2-Diacyl-sn-glycerol (1-(9Z)-octadecenoyl,2-hexadecanoyl, 18:1(9Z)/16:0) + Phosphatidylcholine(14:0/16:0)
